# MET amplification
KEGG variant 4233v3, Homo sapiens
Type: Gain of function
Gene: MET  hepatocyte growth factor receptor isoform b preproprotein

[Variations]
- amplification; ClinVar: 59715; dbVar: nsv532243

[Networks]
- ERK signaling (cancer) (nt06210)
- PI3K signaling (cancer) (nt06214)
- Gastric cancer (nt06261)
- MAPK signaling (nt06526)
- PI3K signaling (nt06530)

[Diseases]
- Gastric cancer (H00018)

[References]
- Kawakami H et al. Targeting MET Amplification as a New Oncogenic Driver. Cancers (Basel) 6:1540-52 (2014) doi:10.3390/cancers6031540
- Riquelme I et al. Molecular classification of gastric cancer: Towards a pathway-driven targeted therapy. Oncotarget 6:24750-79 (2015) doi:10.18632/oncotarget.4990
- Panani AD. Cytogenetic and molecular aspects of gastric cancer: clinical implications. Cancer Lett 266:99-115 (2008) doi:10.1016/j.canlet.2008.02.053
- Vauhkonen M et al. Pathology and molecular biology of gastric cancer. Best Pract Res Clin Gastroenterol 20:651-74 (2006) doi:10.1016/j.bpg.2006.03.016
